Regulon: PhoB regulon
Species: Desulfovibrio desulfuricans G20
Database: RegPrecise 3
Biological process: Phosphate metabolism
Effector: Inorganic phosphate
Regulator family: OmpR
Regulator locus tag: Dde_2387
Regulog: PhoB - Desulfovibrionales
Regulator type: Transcription factor
Regulation mode: activator
Size: 27 genes in 10 operons
Method: comparative genomics reconstruction; positions are relative to the first gene's start codon

Regulated operons:
- Dde_1216-Dde_1217. Site: CTGTCATTCTGTTGTCAC at -95 (score 5.1). Genes: Dde_1216: Alkaline phosphatase (EC 3.1.3.1); Dde_1217: YibE/F family protein.
- Dde_1628. Site: TTGTCACACAGCTGGCAC at -87 (score 4.8). Genes: Dde_1628: diguanylate cyclase/phosphodiesterase.
- Dde_3781-Dde_3780. Sites: ATGTTATTTAACCGTCAC at -232 (score 3.9); TTGTCACACGATTGTTAC at -202 (score 5.2). Genes: Dde_3781: Probable low-affinity inorganic phosphate transporter; Dde_3780: phosphate transport regulator-like.
- Dde_3782-Dde_3783. Site: TTGTAACAATCGTGTGAC at -48 (score 4.1). Genes: Dde_3782: Phosphate regulon sensor protein PhoR (SphS) (EC 2.7.13.3); Dde_3783: hypothetical protein.
- phnC-phnD-phnE. Site: CGGTCACACGGCTGTCAC at -253 (score 4.8). Genes: phnC (Dde_3324): ATPase; phnD (Dde_3325): phosphonate ABC transporter, periplasmic phosphonate-binding protein, putative; phnE (Dde_3326): Phosphonate ABC transporter permease protein phnE (TC 3.A.1.9.1).
- pstC-2-pstA-2-phoH. Site: GCTTCATCAAGCTGTAAC at -124 (score 4.5). Genes: pstC-2 (Dde_1061): Phosphate transport system permease protein PstC (TC 3.A.1.7.1); pstA-2 (Dde_1060): Phosphate transport system permease protein PstA (TC 3.A.1.7.1); phoH (Dde_1059): Predicted ATPase related to phosphate starvation-inducible protein PhoH.
- pstS. Sites: CTGTAACCGTGCTGTGAC at -241 (score 4.8); ATGACACAGCACCGTAAC at -115 (score 4.7). Genes: pstS (Dde_1062): Phosphate ABC transporter, periplasmic phosphate-binding protein PstS (TC 3.A.1.7.1).
- phoB-pstB-1-phoU. Site: GCGTAACGTGATTGTAAC at -88 (score 4.8). Genes: phoB (Dde_2387): phosphate regulon transcriptional regulator PhoB; pstB-1 (Dde_2386): Phosphate transport ATP-binding protein PstB (TC 3.A.1.7.1); phoU (Dde_2385): Phosphate transport system regulatory protein PhoU.
- dppA-dppB-dppC-dppD-oppF. Site: TCGTCACATTTTTGTGAT at -113 (score 4.4). Genes: dppA (Dde_1185): putative oligopeptide ABC transporter binding protein; dppB (Dde_1184): dipeptide ABC transporter, permease protein; dppC (Dde_1183): putative permease of ABC transporter; dppD (Dde_1182): oligopeptide/dipeptide ABC transporter, ATPase subunit; oppF (Dde_1181): oligopeptide/dipeptide ABC transporter, ATP-binding protein-like.
- Dde_0275-Dde_0274-oppC-oppD-oppF. Site: ATGTTACAAAAATGTCAT at -19 (score 3.9). Genes: Dde_0275: oligopeptide/dipeptide ABC transporter, periplasmic oligopeptide/dipeptide-binding protein; Dde_0274: Oligopeptide/dipeptide ABC transporter, permease protein; oppC (Dde_0273): oligopeptide/dipeptide ABC transporter, permease protein; oppD (Dde_0272): Oligopeptide/dipeptide ABC transporter, ATP-binding protein; oppF (Dde_0271): Dipeptide transport ATP-binding protein DppF (TC 3.A.1.5.2).
